(2Z,6E)-Farnesyl diphosphate (cpd17150) in ModelSEED biochemistry

formula C15H26O7P2, charge -2; SMILES CC(C)=CCC/C(C)=C/CC/C(C)=C\COP(=O)([O-])OP(=O)([O-])O; InChIKey VWFJDQUYCIWHTN-PVMFERMNSA-L

Synonyms: (2Z,6E)-3,7,11-trimethyldodeca-2,6,10-trien-1-yl diphosphate; 2-cis,6-trans-farnesyl diphosphate; 2-cis,6-trans-Farnesyl diphosphate; 2-cis,6-trans-farnesyl diphosphate trianion; omega,E,Z-farnesyl diphosphate

KEGG C16826; MetaCyc CPD-9444; ChEBI 162247

Formed in:
- Farnesyldiphosphate <=> (2Z,6E)-Farnesyl diphosphate (rxn13956)
- Isopentenyldiphosphate + Geranyldiphosphate => PPi + (2Z,6E)-Farnesyl diphosphate (rxn14126, EC 2.5.1.68)
Consumed in:
- 7 Isopentenyldiphosphate + (2Z,6E)-Farnesyl diphosphate => 7 PPi + (2Z,6Z,10Z,14Z,18Z,22Z,26Z,30Z,34E)-Decaprenyl diphosphate (rxn16106, EC 2.5.1.86)
- (2Z,6E)-Farnesyl diphosphate => PPi + (-)-gamma-Cadinene (rxn16452, EC 4.2.3.62)
- H+ + Isopentenyldiphosphate + (2Z,6E)-Farnesyl diphosphate <=> PPi + trans,polycis-Polyprenyl diphosphate (rxn16579, EC 2.5.1.88)
- 9 Isopentenyldiphosphate + (2Z,6E)-Farnesyl diphosphate => 9 PPi + (2Z,6Z,10Z,14Z,18Z,22Z,26Z,30Z,34Z,38Z,42E)-dodecaprenyl diphosphate (rxn21867, EC 2.5.1.88)
- (2Z,6E)-Farnesyl diphosphate => PPi + (-)-gamma-cadinene (rxn22223, EC 4.2.3.62)
- Isopentenyldiphosphate + (2Z,6E)-Farnesyl diphosphate <=> PPi + Mono-trans-poly-cis-polyprenyl-PP (rxn22273, EC 2.5.1.88)
- (2Z,6E)-Farnesyl diphosphate <=> PPi + (+)-2-epi-prezizaene (rxn22400, EC 4.2.3.-)
- 9 Isopentenyldiphosphate + (2Z,6E)-Farnesyl diphosphate => 9 PPi + di-trans,nona-cis-dodecaprenyl diphosphate (rxn49798)
- 10 Isopentenyldiphosphate + (2Z,6E)-Farnesyl diphosphate => 10 PPi + di-trans,deca-cis-tridecaprenyl diphosphate (rxn49800)
- 11 Isopentenyldiphosphate + (2Z,6E)-Farnesyl diphosphate => 11 PPi + di-trans,undeca-cis-tetradecaprenyl diphosphate (rxn49801)
- (2Z,6E)-Farnesyl diphosphate => PPi + (-)-beta-curcumene (rxn50002)
- (2Z,6E)-Farnesyl diphosphate => PPi + alpha-Cedrene (rxn50003)
- (2Z,6E)-Farnesyl diphosphate => PPi + beta-bisabolene (rxn56605)
- (2Z,6E)-Farnesyl diphosphate => PPi + (E)-alpha-Bisabolene (rxn56606)
- H2O + (2Z,6E)-Farnesyl diphosphate => PPi + (6E)-nerolidol (rxn56607)
- (2Z,6E)-Farnesyl diphosphate => PPi + (6R,7S)-himachala-9,11-diene (rxn56609)
- (2Z,6E)-Farnesyl diphosphate => PPi + (6R,7S)-2,2,6-trimethyl-10-methylenebicyclo[5.4.0]undec-1(11)-ene (rxn56610)
- (2Z,6E)-Farnesyl diphosphate => PPi + (Z)-alpha-bisabolene (rxn56611)
- (2Z,6E)-Farnesyl diphosphate => PPi + beta-Farnesene (rxn56613)